MNXR104328: Selenate transport via proton symport (periplasm)

Reaction: 2 PMF [side 1] + selenate [side 1] = 2 PMF [side 2] + selenate [side 2]
Mass and charge balanced. Transport between compartments.

The same reaction in each source database:
- BiGG SELtpp (Selenate transport via proton symport (periplasm)): 2 H+ [cytosol] + Selenate [cytosol] = 2 H+ [periplasm] + Selenate [periplasm]
